An enzyme class
Reactions measured:
- NADP+ + Glycerol <-> H+ + NADPH + Dihydroxyacetone
- NADP+ + Xylitol <-> H+ + NADPH + L-Xylulose
- H+ + NADPH + D-Erythrose <-> NADP+ + Erythritol
- H+ + NADPH + Glyceraldehyde <-> NADP+ + Glycerol
- H+ + NADPH + Dimethylglyoxal <-> NADP+ + Acetoin
- H+ + NADPH + 1,4-Dibromo-2,3-butanedione <-> NADP+ + 1,4-Dibromo-3-hydroxy-2-butanone
- NADP+ + Methylglyoxal <-> Unknown + H+ + NADPH
- H+ + NADPH + D-Ribulose <-> NADP+ + Ribitol
- H+ + NADPH + D-Xylulose <-> NADP+ + Xylitol
- H+ + NADPH + L-Threose <-> NADP+ + Threitol
- H+ + NADPH + L-Erythrulose <-> NADP+ + Erythritol
- NADP+ + Threitol <-> H+ + NADPH + D-Threose
- H+ + NADPH + 1-Phenyl-1,2-propanedione <-> Unknown + NADP+
- NADP+ + Xylitol <-> H+ + NADPH + Xylulose
- NAD+ + Xylitol <-> NADH + H+ + Xylulose
- H+ + NADPH + 2,3-Heptanedione <-> NADP+ + 3-Hydroxyheptan-2-one
- H+ + NADPH + 2,3-Hexanedione <-> NADP+ + 3-Hydroxyhexan-2-one
- H+ + NADPH + 3,4-Hexanedione <-> NADP+ + Propioin
- H+ + NADPH + 2,3-Pentanedione <-> NADP+ + 3-Hydroxypentan-2-one
- H+ + NADPH + Isatin <-> NADP+ + 2,3-Dihydroxyindole
- H+ + NADPH + 2,3-Hexanedione <-> Unknown + NADP+
- NAD+ + Acetoin <-> NADH + H+ + Dimethylglyoxal
- H+ + NADPH + Menadione <-> NADP+ + Menadiol
- H+ + NADPH + D-Glucose <-> NADP+ + D-Sorbitol
- H+ + NADPH + L-Ribulose <-> NADP+ + Ribitol

EC 1.1.1.10, L-xylulose reductase (SABIO-RK enzyme)
Other names: xylitol:NADP+ 4-oxidoreductase (L-xylulose-forming); xylitol dehydrogenase
Class: Oxidoreductases > Acting on the CH-OH group of donors > With NAD(+) or NADP(+) as acceptor